Cellular senescence and cancer development
Cellular Senescence, Inflammation, and Cancer in the Gastrointestinal Tract. Egan L. Choi, et al. Int J Mol Sci. 2023 Jun;24(12). PMC10298598, F1

Cellular senescence and cancer development. Cellular senescence is a stress response pathway that elicits an irreversible and permanent cell cycle arrest, and releases inflammatory cytokines termed senescence-associated secretory phenotype proteins (SASPs), which typically recruit immune cells, such as neutrophils, to respond to malignant tumor cells

Possible Homo sapiens genes, matched automatically to the figure's text: TP53, TP63, TP73, CDKN2A, H3P10, CDKN1A, TCEAL1, NSG1, H3P16, MAP6, SEMA6A
